Bacteriochlorophyll biosynthesis (light-independent) in Methylobacterium radiotolerans (strain ATCC 27329 / DSM 1819 / JCM 2831 / NBRC 15690 / NCIMB 10815 / 0-1)

Class: Porphyrin-containing compound metabolism

Member: Light-independent protochlorophyllide reductase subunit B, gene bchB (Mrad2831_1847), UniProt B1LSG1, EC 1.3.7.7
  chlorophyllide a + oxidized 2[4Fe-4S]-[ferredoxin] + 2 ADP + 2 phosphate = protochlorophyllide a + reduced 2[4Fe-4S]-[ferredoxin] + 2 ATP + 2 H2O [RHEA:28202]
  Cofactors: [4Fe-4S] cluster
  Evidence for the pathway: by sequence model
Member: Light-independent protochlorophyllide reductase iron-sulfur ATP-binding protein, gene bchL (Mrad2831_1845), UniProt B1LSF9, EC 1.3.7.7
  chlorophyllide a + oxidized 2[4Fe-4S]-[ferredoxin] + 2 ADP + 2 phosphate = protochlorophyllide a + reduced 2[4Fe-4S]-[ferredoxin] + 2 ATP + 2 H2O [RHEA:28202]
  Cofactors: [4Fe-4S] cluster
  Evidence for the pathway: by sequence model
